An enzyme

Reaction
- trans-cinnamate + [reduced NADPH---hemoprotein reductase] + O2 = 4-hydroxycinnamate + [oxidized NADPH---hemoprotein reductase] + H2O

Reactions in KEGG
- Cinnamoyl-CoA + [Reduced NADPH---hemoprotein reductase] + Oxygen <=> p-Coumaroyl-CoA + [Oxidized NADPH---hemoprotein reductase] + H2O (R08815)
- trans-Cinnamate + [Reduced NADPH---hemoprotein reductase] + Oxygen <=> 4-Coumarate + [Oxidized NADPH---hemoprotein reductase] + H2O (R02253)

Substrates
- trans-cinnamate; [reduced NADPH---hemoprotein reductase]; O2

Products
- 4-hydroxycinnamate; [oxidized NADPH---hemoprotein reductase]; H2O

Pathways
- Ubiquinone and other terpenoid-quinone biosynthesis (map00130)
- Phenylpropanoid biosynthesis (map00940)
- Flavonoid biosynthesis (map00941)
- Stilbenoid, diarylheptanoid and gingerol biosynthesis (map00945)
- Metabolic pathways (map01100)
- Biosynthesis of secondary metabolites (map01110)

This enzyme is trans-cinnamate 4-monooxygenase.
EC 1.14.14.91
Class: Oxidoreductases > Acting on paired donors, with incorporation or reduction of molecular oxygen > With reduced flavin or flavoprotein as one donor, and incorporation of one atom of oxygen into the other donor
Systematic name: trans-cinnamate,[reduced NADPH---hemoprotein reductase]:oxygen oxidoreductase (4-hydroxylating)
Also called: cinnamic acid 4-hydroxylase; CA4H; cytochrome P450 cinnamate 4-hydroxylase; cinnamate 4-hydroxylase; cinnamate 4-monooxygenase; cinnamate hydroxylase; cinnamic 4-hydroxylase; cinnamic acid 4-monooxygenase; cinnamic acid p-hydroxylase; t-cinnamic acid hydroxylase; trans-cinnamate 4-hydroxylase; trans-cinnamic acid 4-hydroxylase; CYP73A1 (gene name)

Comment
- A cytochrome P-450 (heme-thiolate) protein found in plants. The enzyme is involved in flavonoid biosynthesis.

Orthologs
- trans-cinnamate 4-monooxygenase (CYP73A, K00487): Arabidopsis C4H

History
- EC 1.14.14.91 created 1976 as EC 1.14.13.11, transferred 2018 to EC 1.14.14.91

References
- Potts JR et al. The 4-hydroxylation of cinnamic acid by sorghum microsomes and the requirement for cytochrome P-450. J Biol Chem 249:5019-26 (1974) PMID:4153152
- Russell DW and Conn EE. The cinnamic acid 4-hydroxylase of pea seedlings. Arch Biochem Biophys 122:256-8 (1967) PMID:4383827
- Pierrel MA et al. Catalytic properties of the plant cytochrome P450 CYP73 expressed in yeast. Substrate specificity of a cinnamate hydroxylase. Eur J Biochem 224:835-44 (1994) PMID:7925408
